SYNRG (Homo sapiens): relations recorded in Comparative Toxicogenomics Database
Gene-to-gene relations here were derived automatically, often by joining two papers through a shared chemical. They need not mean that one gene acts on the other.

SYNRG is affected by CGP 52608 [PMID 28238834]; FR900359 [PMID 37730182]; Lactic Acid [PMID 30851411]; N,N,N',N'-tetrakis(2-pyridylmethyl)ethylenediamine [PMID 12756304]; all-trans-retinoic acid [PMID 33167477]; bisphenol A [PMID 30816183, 32145629, 32528016, 34947998, 36232920]; butanal [PMID 26079696]; cadmium dichloride [PMID 21457566]; caffeine [PMID 35688186]; coumarin [PMID 35688186]; doxorubicin [PMID 29803840]; entinostat [PMID 27188386]; formaldehyde [PMID 20655997]; hexadecanoic acid [PMID 28073184]; methyl methanesulfonate [PMID 23649840]; nickel atom [PMID 23195993]; ozone [PMID 35430440]; p-chloromercuribenzoic acid [PMID 27188386]; silicon dioxide [PMID 25351596]; sodium arsenite [PMID 29301061, 29319823]; valproic acid [PMID 23179753, 25979313, 28001369]; zinc sulfate [PMID 12756304].
SYNRG is in a complex with RORA.